TACC2 (Homo sapiens): relations recorded in Comparative Toxicogenomics Database
Gene-to-gene relations here were derived automatically, often by joining two papers through a shared chemical. They need not mean that one gene acts on the other.

TACC2 has its expression controlled by ESR2 [PMID 19059307].
TACC2 has its state changed by ABCB1 [PMID 25728017, 28903495]; ALAD [PMID 16341691, 19515364, 20510440, 28903495, 30025905, 30081045]; ALDH2 [PMID 28212632, 28903495]; BACH1 [PMID 28903495, 36096218]; GCLM [PMID 25728017, 28903495]; GSTT1 [PMID 25728017, 28903495]; HECTD4 [PMID 28212632, 28903495]; MT2A [PMID 22005883, 28903495]; MYL2 [PMID 28212632, 28903495]; SLC11A2 [PMID 25483413, 28903495]; SLC4A7 [PMID 17687451, 28903495]; STIM1 [PMID 24953315, 28903495]; TRPC1 [PMID 24953315, 28903495]; VDR [PMID 19515364, 20692022, 23433214, 28903495].
TACC2 is affected by 2,2',4,4'-Tetrabromodiphenyl ether [PMID 31675489]; 2,2',5,5'-tetrachlorobiphenyl [PMID 36804509]; 2,4,6-tribromophenol [PMID 31675489]; 2,4-dibromophenyl 2,4,6-tribromophenyl ether [PMID 31675489]; 2-methylcholine [PMID 21179406]; 3,3',5,5'-tetrabromobisphenol A [PMID 31675489]; 8-Br-cAMP [PMID 22079614]; Arsenic [PMID 25304211]; CGP 52608 [PMID 28238834]; Delta(9)-tetrahydrocannabinol [PMID 29691375]; FR900359 [PMID 37730182]; Resveratrol [PMID 23557933]; S-(1,2-dichlorovinyl)-L-cysteine [PMID 35811015]; Zinc deficiency [PMID 18593933]; acrolein [PMID 32699268]; aflatoxin B1 [PMID 28458013, 30157460]; all-trans-retinoic acid [PMID 33167477]; alpha-pinene [PMID 32699268]; benzo[a]pyrene [PMID 27901495, 30157460]; benzo[a]pyrene diol epoxide I [PMID 19150397, 20382639]; benzo[e]pyrene [PMID 30157460]; bisphenol A [PMID 31601247]; butan-1-ol [PMID 29432896]; butanal [PMID 26079696]; caffeine [PMID 35688186].
TACC2 is affected by carbamazepine [PMID 25979313]; cisplatin [PMID 27392435]; coumarin [PMID 35688186]; crocidolite asbestos [PMID 29523930]; cyclosporin A [PMID 20106945, 25562108]; decabromodiphenyl ether [PMID 31675489]; dexamethasone [PMID 16144939]; dicrotophos [PMID 28302478]; doxorubicin [PMID 29803840]; ethyl methanesulfonate [PMID 23649840]; formaldehyde [PMID 23649840]; fulvestrant [PMID 31601247]; hydralazine [PMID 17183730]; lead(0) [PMID 28903495]; lipopolysaccharide [PMID 35811015]; melphalan [PMID 22363485]; menadione [PMID 20044591]; methapyrilene [PMID 30157460]; methotrexate [PMID 24449571]; methyl methanesulfonate [PMID 23649840]; ozone [PMID 32699268]; paracetamol [PMID 21420995, 29067470, 33387578]; progesterone [PMID 18037150]; quercetin [PMID 35688186]; raloxifene hydrochloride [PMID 19059307].
TACC2 is affected by sunitinib [PMID 31533062]; tamoxifen [PMID 19059307]; triclosan [PMID 30510588]; valproic acid [PMID 17183730, 25979313, 29154799]; volatile organic compound [PMID 32699268].
TACC2 is in a complex with RORA.